Reaction class: C2b-C2y:*-O2x:C1b+C2b-C1x+C2b; O2x-O1a:O2x-*:C1y-C1y; O2x-O2x:O2x+*-*+C2y:C1y-C1y
KEGG reaction class RC00673 (atom-type changes at the reaction centre, the different atoms and the matched atoms)

Substrate-product pairs:
Prostaglandin H2 / Prostaglandin I2

Reactions:
Prostaglandin H2 <=> Prostaglandin I2 (R02267)

Pathways:
Arachidonic acid metabolism (rn00590)
Metabolic pathways (rn01100)

Orthologs:
prostacyclin synthase [EC:5.3.99.4] (K01831)
